RHEA:42956: tRNA (cytosine(38)-C(5))-methyltransferase

Enzyme classification: EC 2.1.1.204, tRNA (cytosine(38)-C(5))-methyltransferase
Equation: cytidine(38) in tRNA + S-adenosyl-L-methionine = 5-methylcytidine(38) in tRNA + S-adenosyl-L-homocysteine + H(+)
Left side:
- cytidine(38) in tRNA: GENERIC:10299; reactive part CMP residue (CHEBI:82748, position 38)
- S-adenosyl-L-methionine [S-adenosyl-L-methionine zwitterion]: CHEBI:59789; formula C15H23N6O5S, charge 1; SMILES C[S+](CC[C@H]([NH3+])C(=O)[O-])C[C@H]1O[C@@H](n2cnc3c(N)ncnc32)[C@H](O)[C@@H]1O
Right side:
- 5-methylcytidine(38) in tRNA: GENERIC:10300; reactive part 5-methylcytidine 5'-phosphate residue (CHEBI:74483, position 38)
- S-adenosyl-L-homocysteine [S-adenosyl-L-homocysteine zwitterion]: CHEBI:57856; formula C14H20N6O5S, charge 0; SMILES Nc1ncnc2c1ncn2[C@@H]1O[C@H](CSCC[C@H]([NH3+])C(=O)[O-])[C@@H](O)[C@H]1O
- H(+) [hydron]: CHEBI:15378; formula H, charge 1; SMILES [H+]
Reaction SMILES (left to right): *O[C@H]1[C@@H](O)[C@H](N2C=CC(N)=NC2=O)O[C@@H]1COP(*)(=O)[O-].C[S+](CC[C@H]([NH3+])C(=O)[O-])C[C@H]1O[C@@H](N2C=NC3=C2N=CN=C3N)[C@H](O)[C@@H]1O>>*O[C@H]1[C@@H](O)[C@H](N2C=C(C)C(N)=NC2=O)O[C@@H]1COP(*)(=O)[O-].NC1=NC=NC2=C1N=CN2[C@@H]1O[C@H](CSCC[C@H]([NH3+])C(=O)[O-])[C@@H](O)[C@H]1O.[H+]
Status: approved, chemically balanced.
Gene Ontology function: GO:0016428 tRNA (cytidine-N5)-methyltransferase activity
Cross-references: MetaCyc RXN-11855; KEGG R00595
Specific form of: a cytidine in tRNA + S-adenosyl-L-methionine = a 5-methylcytidine in tRNA + S-adenosyl-L-homocysteine + H(+) (RHEA:61468)

Enzymes curated in Swiss-Prot (7 proteins, 7 organisms):
- Homo sapiens (Human): TRDMT1, tRNA (cytosine(38)-C(5))-methyltransferase (O14717; physiological direction left-to-right; experimental; PMID:16424344)
- Mus musculus (Mouse): Trdmt1, tRNA (cytosine(38)-C(5))-methyltransferase (O55055; physiological direction left-to-right; experimental; PMID:22885326)
- Arabidopsis thaliana (Mouse-ear cress): DNMT2, tRNA (cytosine(38)-C(5))-methyltransferase 2 (F4JWT7; by similarity)
- Bos taurus (Bovine): TRDMT1, tRNA (cytosine(38)-C(5))-methyltransferase (Q7YS61; physiological direction left-to-right; by similarity)
- Rattus norvegicus (Rat): Trdmt1, tRNA (cytosine(38)-C(5))-methyltransferase (Q4G073; physiological direction left-to-right; by similarity)
- Schizosaccharomyces pombe (strain 972 / ATCC 24843) (Fission yeast): pmt1, tRNA (cytosine(38)-C(5))-methyltransferase (P40999)
- Spodoptera frugiperda (Fall armyworm): TRDMT1, tRNA (cytosine(38)-C(5))-methyltransferase (A0A2H1VE33; by similarity)

Literature: PMID:18567810, PMID:16424344
